menadione epoxide
organism not stated, Comparative Toxicogenomics Database, MeSH C079335

Menadione epoxide analog results in decreased activity of protein:
- VKORC1 (PMID 25499135)
